sulfoacetate + ATP + CoA = sulfoacetyl-CoA + AMP + diphosphate
Rhea reaction RHEA:75003

Left side:
- sulfoacetate [sulfonatoacetate]: CHEBI:58824; formula C2H2O5S, charge -2; SMILES O=C([O-])CS(=O)(=O)[O-]
- ATP [ATP(4−)]: CHEBI:30616; formula C10H12N5O13P3, charge -4; SMILES Nc1ncnc2c1ncn2[C@@H]1O[C@H](COP(=O)([O-])OP(=O)([O-])OP(=O)([O-])[O-])[C@@H](O)[C@H]1O
- CoA [coenzyme A(4−)]: CHEBI:57287; formula C21H32N7O16P3S, charge -4; SMILES CC(C)(COP(=O)([O-])OP(=O)([O-])OC[C@H]1O[C@@H](n2cnc3c(N)ncnc32)[C@H](O)[C@@H]1OP(=O)([O-])[O-])[C@@H](O)C(=O)NCCC(=O)NCCS
Right side:
- sulfoacetyl-CoA [sulfoacetyl-CoA(5−)]: CHEBI:61994; formula C23H33N7O20P3S2, charge -5; SMILES CC(C)(COP(=O)([O-])OP(=O)([O-])OC[C@H]1O[C@@H](n2cnc3c(N)ncnc32)[C@H](O)[C@@H]1OP(=O)([O-])[O-])[C@@H](O)C(=O)NCCC(=O)NCCSC(=O)CS(=O)(=O)[O-]
- AMP [adenosine 5'-monophosphate(2−)]: CHEBI:456215; formula C10H12N5O7P, charge -2; SMILES Nc1ncnc2c1ncn2[C@@H]1O[C@H](COP(=O)([O-])[O-])[C@@H](O)[C@H]1O
- diphosphate [diphosphate(3−)]: CHEBI:33019; formula HO7P2, charge -3; SMILES O=P([O-])([O-])OP(=O)([O-])O
Reaction SMILES (left to right): O=C([O-])CS(=O)(=O)[O-].NC1=NC=NC2=C1N=CN2[C@@H]1O[C@H](COP(=O)([O-])OP(=O)([O-])OP(=O)([O-])[O-])[C@@H](O)[C@H]1O.CC(C)(COP(=O)([O-])OP(=O)([O-])OC[C@H]1O[C@@H](N2C=NC3=C2N=CN=C3N)[C@H](O)[C@@H]1OP(=O)([O-])[O-])[C@@H](O)C(=O)NCCC(=O)NCCS>>CC(C)(COP(=O)([O-])OP(=O)([O-])OC[C@H]1O[C@@H](N2C=NC3=C2N=CN=C3N)[C@H](O)[C@@H]1OP(=O)([O-])[O-])[C@@H](O)C(=O)NCCC(=O)NCCSC(=O)CS(=O)(=O)[O-].NC1=NC=NC2=C1N=CN2[C@@H]1O[C@H](COP(=O)([O-])[O-])[C@@H](O)[C@H]1O.O=P([O-])([O-])OP(=O)([O-])O
Status: approved, chemically balanced.
Cross-references: MetaCyc RXN-11673; KEGG R13030
Specific form of: a carboxylate + ATP + CoA = an acyl-CoA + AMP + diphosphate (RHEA:24336)

Enzymes curated in Swiss-Prot (1 proteins, 1 organisms):
- Cupriavidus necator (strain ATCC 17699 / DSM 428 / KCTC 22496 / NCIMB 10442 / H16 / Stanier 337) (Ralstonia eutropha): sauT, Sulfoacetate--CoA ligase (Q0K844; physiological direction left-to-right; experimental; PMID:20693281)

Literature: PMID:37404184, PMID:20693281
